UDP-D-galactose biosynthesis

Organism: Arabidopsis thaliana
Source: AraCyc 15.0

Identifier: PWY-7344
Pathway class: UDP-sugar Biosynthesis
Linked pathways: UDP-α-D-glucose -> UDP-glucose biosynthesis
Evidence: experimental
References: PMID 8615692, 9692181

Summary:
UDP-α-D-galactose is the activated form of D-galactopyranose. While it is often produced as an intermediate of galactose catabolism (see D-galactose degradation I (Leloir pathway)), this nucleotide sugar is also involved in the production of many types of polysaccharides, glycans, and glycoconjugates in both prokaryotes and eukaryotes.

In prokaryotes, UDP-α-D-galactose is a common precursor for O-antigens and S-layer polysaccharides (see superpathway of UDP-glucose-derived O-antigen building blocks biosynthesis), protein glycosylation (see for example protein O-glycosylation (bacterial)) and cell wall polymers (see mycolyl-arabinogalactan-peptidoglycan complex biosynthesis).

A few examples for eukaryotic polysaccharides whose biosynthesis requires UDP-α-D-galactose include xyloglucans (xyloglucan biosynthesis), glycolipids (galactolipid biosynthesis I), glycosaminoglycans (glycosaminoglycan-protein linkage region biosynthesis), glycoalkaloids (α-solanine/α-chaconine biosynthesis), fagopyritols (A series fagopyritols biosynthesis) and saponins (soybean saponin I biosynthesis).

Steps:
1. UDP-α-D-glucose <=> UDP-α-D-galactose (EC 5.1.3.2; UDPGLUCEPIM-RXN)
   enzyme: UDP-D-glucose/UDP-D-galactose 4-epimerase, encoded by UGE1 (AT1G12780.1); cofactors: NAD+; inhibited by UDP-N-acetyl-α-D-glucosamine, UDP, UDP-α-D-xylose, NADPH, NADH, UDP-α-D-glucuronate, UDP-L-arabinose; Km UDP-α-D-galactose 110 µM, UDP-α-D-glucose 760 µM; evidence: experimental, PMID 8615692, 16644739
   enzyme: UDP-glucose 4-epimerase, encoded by UGE1 (AT1G12780.1); cofactors: NAD+; inhibited by GTP, UDP-α-D-glucuronate (competitive), UDP-L-arabinose (competitive), UDP (competitive), NADH; Km UDP-D-glucose 760 µM; evidence: experimental, PMID 8615692
   enzyme: UDP-glucose 4-epimerase, encoded by AT3G28530.1, AGK1 (AT3G06580.1); evidence: computational
   enzyme: UDP-glucose 4-epimerase, encoded by UGE5 (AT4G10960.1); activated by sodium chloride; inhibited by UDP-L-arabinose (competitive), UDP-N-acetyl-α-D-glucosamine (competitive), UDP (competitive); Km UDP-D-glucose 130 µM; evidence: experimental, PMID 16644739
   enzyme: UDP-glucose 4-epimerase, encoded by UGE4 (AT1G64440.1); activated by NAD+; inhibited by NADH (competitive), sodium chloride; Km UDP-D-glucose 560 µM; evidence: experimental, PMID 16644739
   enzyme: UDP-glucose 4-epimerase, encoded by UGE2 (AT4G23920.1); activated by NAD+, sodium chloride; inhibited by UDP (competitive), UDP-L-arabinose (competitive), UDP-N-acetyl-α-D-glucosamine (competitive); Km UDP-D-glucose 90 µM; evidence: experimental, PMID 16644739
   enzyme: UDP-glucose 4-epimerase, encoded by UGE3 (AT1G63180.1); Km UDP-D-glucose 190 µM; evidence: experimental, PMID 16644739

Genes (7): UGE1, AT3G28530, UGE5, RHD1, UGE2, GALK, UGE3
